kelch domain-containing protein 8A
KEGG ortholog K28213
Symbol: KLHDC8A

Functional classification
* KEGG Orthology (KO) > Not Included in Pathway or Brite > Unclassified: signaling and cellular processes > Others

Genes in model organisms
* Homo sapiens (human): KLHDC8A
* Mus musculus (house mouse): Klhdc8a
* Rattus norvegicus (rat): Klhdc8a
* Danio rerio (zebrafish): klhdc8a

References
* Peng Y et al. KLHDC8A Regulates M1/M2 Macrophage Polarization Through the PD-1/STAT3 Pathway to Promote Papillary Thyroid Cancer Development. Discov Med 36:1858-1868 (2024) PMID:39327249
